RNF5 (Homo sapiens): relations recorded in Comparative Toxicogenomics Database
Pathway Commons computed the links between genes from records about chemicals. Many just mean that two genes share a chemical or a treatment in the cited papers.

RNF5 is affected by 9-cis-retinoic acid [PMID 15982314]; CGP 52608 [PMID 28238834]; N-methyl-4-phenylpyridinium [PMID 25234470]; Vitamin E [PMID 19244175]; Zinc deficiency [PMID 18356318]; all-trans-4-oxoretinoic acid [PMID 15982314]; all-trans-retinoic acid [PMID 15982314]; aristolochic acid A [PMID 33212167]; benzo[a]pyrene [PMID 27901495]; cobalt dichloride [PMID 19376846]; copper(II) sulfate [PMID 19549813]; doxorubicin [PMID 29803840]; isotretinoin [PMID 15982314]; paracetamol [PMID 29067470]; progesterone [PMID 18497975]; silicon dioxide [PMID 25895662]; sodium arsenite [PMID 12016162]; sunitinib [PMID 31533062].
RNF5 is in a complex with RORA.